SULF1 (sulfatase 1)
Signalling relations curated in SPIKE. Organism: Homo sapiens.

- Upstream: HNF1B regulates (effect not stated) SULF1 by transcription regulation [Liu 2009, PMID 19487294]